Endoderm differentiation
Homo sapiens pathway, WikiPathways WP2853
Classified as: regulatory pathway

Model depicting endoderm specification based on the literature and highly enriched gene expression profiles via comparison across dozens of independent induced and embryonic pluripotent stem cell lines, following differentiation to multiple lineages (ectoderm, mesoderm, endoderm, embryoid body). The underlying genomic data can be obtained from 
www.synapse.org.

Proteins on this pathway have targeted assays available via the CPTAC Assay Portal.

Steps of the pathway:
- NOG -- BMP7
- BMP7 leads to BMPR1A
- BMPR1A leads to CTNNB1
- CTNNB1 -- NOTCH1
- CTNNB1 -- CDC73
- NOTCH1 -- CTNNB1
- CDC73 -- LEO1
- LEO1 -- CTNNB1
- LEO1 -- CDC73
- LEO1 -- RTF1
- RTF1 -- STAT1
- RTF1 -- PAF1
- RTF1 -- CDC73
- RTF1 -- CTR9
- STAT1 -- EXT1
- PAF1 -- CDC73
- PAF1 -- LEO1
- PAF1 -- RTF1
- CTR9 -- PAF1
- CTR9 -- CDC73
- CTR9 -- RTF1
- CER1 -- WNT8A
- TGFB1 -- SMAD3
- TGFB1 -- SMAD2
- TGFB1 leads to SMAD4
- TGFB1 leads to PTHLH
- SMAD3 -- NOTCH1
- SMAD3 -- RAB38
- SMAD3 -- DAB2
- SMAD3 inhibits APC
- SMAD3 -- EPB41L5
- SMAD3 -- SMAD2
- SMAD3 -- SMAD4
- SMAD3 -- CTNNB1
- SMAD3 -- FOXH1
- SMAD3 -- BPTF
- RAB38 -- SMAD2
- RAB38 -- SMAD4
- SMAD2 -> NODAL (transcription/translation)
- SMAD2 -- DAB2
- SMAD2 -- EPB41L5
- SMAD2 -- SMAD4
- SMAD2 -- CTNNB1
- SMAD2 -- FOXH1
- SMAD2 -- BPTF
- SMAD2 -> NANOG (transcription/translation)
- NODAL leads to SMAD2
- SMAD4 inhibits APC
- SMAD4 -- SMAD3
- SMAD4 -- CTNNB1
- SMAD4 -- STAT1
- SMAD4 -- GATA6
- SMAD4 -- GATA4
- APC -- SMAD2
- APC -- CTNNB1
- GATA6 -- NKX2-1
- GATA6 -- GATA4
- NKX2-1 -- MIXL1
- GATA4 -- SMAD3
- GATA4 -- SMAD2
- GATA4 -- SMAD4
- FOXH1 -> NODAL (transcription/translation)
- FOXH1 -- SMAD4
- FOXH1 -> BPTF (transcription/translation)
- NANOG -> NODAL (transcription/translation)
- NANOG -- GDF3
- NANOG -> EOMES (transcription/translation)
- NANOG -- BPTF
- NANOG -> POU5F1 (transcription/translation)
- NANOG -- CDC73
- NANOG -- HOXA1
- POU5F1 -- LAMC1
- POU5F1 -- CTNNB1
- POU5F1 -- BPTF
- POU5F1 -- PAF1
- POU5F1 -- SOX2
- POU5F1 -> NANOG (transcription/translation)
- POU5F1 -- CDC73
- POU5F1 -- LEO1
- POU5F1 -- OTX2
- SOX2 -> DKK1 (transcription/translation)
- SOX2 -> NOTCH1 (transcription/translation)
- SOX2 -- CTNNB1
- SOX2 -> NKX2-1 (transcription/translation)
- SOX2 -- PAF1
- SOX2 -> NANOG (transcription/translation)
- SOX2 -- POU5F1
- SOX2 -- CDC73
- SOX2 -- LEO1
- SOX2 -> PTHLH (transcription/translation)
- SOX2 -- CTR9
- SOX2 -> ONECUT1 (transcription/translation)
- ONECUT1 -> FOXA2 (transcription/translation)
- ONECUT1 -- NR3C1
- ONECUT1 leads to HNF1B
- FOXA2 -> SOX2 (transcription/translation)
- FOXA2 -> HHEX (transcription/translation)
- FOXA2 -> SIAH2 (transcription/translation)
- OTX2 -- MIXL1
- OTX2 -- FOXA2
- OTX2 -- LHX1
- LHX1 -- FOXA2
- HOXA1 -- PAX9
- PAX9 -- TBX21
- SFRP1 -- WNT8A
- WNT3 leads to DKK1 (PMID 18403408)
- MIR653 (MIR373) inhibits MIR653 Targets (Induced in Stem Cells) (PLCH1, WDFY2, SESN1, DDAH1, PBX1, PARP8, HPRT1, TCF4, ACACA, TRERF1)
- MIR653 (MIR373) inhibits MIR653 Targets (Induced in Ectoderm) (WDFY2, PARP8, RGS10, CUL4B, SESN1, SCHIP1, PLCH1, TRIM5, CEP250, PBX1, SLC2A12, EMSY, ATP8B2, HPRT1, VAV3, TCF4)
- MIR373 inhibits MIR373 Targets (Induced in Stem Cells) (RARG, GRHL2, ASCC3, NABP2, ZNF462, MBTD1, TOX, TRERF1)
- MIR373 inhibits TOX3
- MAP2K3 -- SMAD3
- MAP2K3 -- SMAD2
- MAP2K3 -- SMAD4
- MIR375 inhibits MIR375 Targets (Induced in Stem Cells) (UBR5, SOX21, C1QBP, ZIC3, TRIM71, DNMT3B, WDHD1, JARID2, CTBP2, MTF2, ZIC5, AEBP2, NCAPG2, ZNF281, GRHL2, TET1)
- MIR375 inhibits MIR375 Targets (Induced in Ectoderm) (ELK4, DIP2A, PIAS1, CRTC1, AHDC1, PBX3, NLK, BCORL1, ZFHX4)
- MIR132 inhibits MIR132 Targets (Induced in Stem Cells) (SFMBT1, MBTD1, LRPPRC, TAF4B, TAF5, FOXO1, FOXN3, WWC1, AEBP2, SP4, RARG)
- MIR132 inhibits MIR132 Targets (Induced in Ectoderm) (BTAF1, ZFHX4, PAX3, ZBTB17)
- MIR141 inhibits MIR141 Targets (Induced in Stem Cells) (CDYL, NME1, RFX7, RARG, FOXN3, NAA15, MBTD1, CTBP2, CEBPZ, WWC1, PBX1, KDM4A, SP4, TCF7L1, ZNF462, MAD2L2, AEBP2, ASCC3, TCEAL2, GLI2)
- PRDM14 -- WNT8A
- HOXC11 -- SMAD3
- HOXC11 -- TBX21
- CAND1 -- TNRC6C
- TNRC6C -- PABPC1
- GATA6 needs SOX7 (dashed line)
- GATA4 needs SOX7 (dashed line)
- FOXA1 -- DUSP4
- DUSP4 -- APP
- ELAVL1 -- DUSP5
- EZH2 -- CTNNB1
- EZH2 -> ONECUT1 (transcription/translation)
- EZH2 -> DUSP2 (transcription/translation)
- JARID2 -- GATA4
- JARID2 -> SOX17 (transcription/translation)
- SOX17 inhibits LEF1
- SOX17 inhibits TCF7

Gene products (145): STAT1, NANOG, CDYL, SFMBT1, UBR5, SOX21, C1QBP, BTAF1, ZIC3, PTHLH, EPB41L5, LAMC1, PRDM14, SMAD3, NME1, RTF1, RFX7, TGFB1, NODAL, RARG, BPTF, TRIM71, SOX17, FOXN3, GATA4, MBTD1, HNF1B, NAA15, PAX9, LRPPRC, LEO1, OTX2, CTBP2, CEBPZ, DAB2, WWC1, DNMT3B, SFRP1, GDF3, WDHD1, PBX1, KDM4A, NOTCH1, SP4, HOXA1, EXT1, PAF1, JARID2, PABPC1, EOMES, POU5F1, ONECUT1, TCF7L1, FOXA1, NKX2-1, CTNNB1, TCF7, MIXL1, ZNF462, CTR9, TAF4B, DUSP5, SMAD4, ZFHX4, TAF5, WNT8A, ELAVL1, MAD2L2, CER1, FOXA2, FOXO1, MTF2, DKK1, ZIC5, PAX3, APP, AEBP2, TNRC6C, BMPR1A, TBX21, SMAD2, NCAPG2, CAND1, BMP7, SOX2, ASCC3, NOG, ZBTB17, DUSP4, CDC73, ZNF281, LEF1, HOXC11, GRHL2, TCEAL2, HHEX, GATA6, TET1, GLI2, LHX1, MIR373, ELK4, DIP2A, PIAS1, CRTC1, AHDC1, PBX3, NLK, BCORL1, PLCH1, WDFY2, PARP8, SESN1, RGS10, CUL4B, DDAH1, NABP2, ELP4, SCHIP1, TRIM5, CEP250, PHF6, HPRT1, TCF4, TOX3, SLC2A12, ACACA, EMSY, TOX, TRERF1, ATP8B2, VAV3, MIR375, MIR141, MIR132, NR3C1, DUSP2, EZH2, FOXH1, SIAH2, RAB38, APC, SOX7, MAP2K3, WNT3

Diagram labels: Nucleus
Literature for components:
- DUSP2: PMID 23592794
- FOXH1: PMID 21741376
- SIAH2: PMID 24823357
- APC: PMID 20805471
- SOX7: PMID 15542856
- MAP2K3: PMID 22960178
References:
- Lewis SL et al. (2008) Dkk1 and Wnt3 interact to control head morphogenesis in the mouse. Development. PMID 18403408
- Tsuneyoshi et al. (2012) The SMAD2/3 corepressor SNON maintains pluripotency through selective repression of mesendodermal genes in human ES cells. Genes Dev.. PMID 23154981
- Chappell et al. (2013) MYC/MAX control ERK signaling and pluripotency by regulation of dual-specificity phosphatases 2 and 7 Genes Dev. PMID 23592794
- Putzke et al. (2010) Repression of Wnt signaling by a Fer-type nonreceptor tyrosine kinase. Proc Natl Acad Sci USA. PMID 20805471
- Kim et al. (2011) Chromatin and transcriptional signatures for Nodal signaling during endoderm formation in hESCs Developmental Biology. PMID 21741376
- Sui et al. (2012) FGF signaling via MAPK is required early and improves Activin A-induced definitive endoderm formation from human embryonic stem cells. Biochem Biophys Res Commun.. PMID 22960178
- Bourillot et al. (2009) Novel STAT3 target genes exert distinct roles in the inhibition of mesoderm and endoderm differentiation in cooperation with Nanog. Stem Cells. PMID 19544440
- Kang et al. (2014) Siah ubiquitin ligases modulate nodal signaling during zebrafish embryonic development. Molecules and Cells. PMID 24823357
- Futaki et al. (2004) Sox7 plays crucial roles in parietal endoderm differentiation in F9 embryonal carcinoma cells through regulating Gata-4 and Gata-6 expression. Mol Cell Biol.. PMID 15542856